Candidate Homo sapiens genes, from OCR of the figure and alias matching: ESPL1, TERT, CCNE1, CCNA2, NDUFA13, SET, CTNNB1

Caption: Mechanisms involved in HCC onset caused by HBV-DNA integration into the host genome. The figure depicts the downstream effects of HBV-DNA integration favoring HCC onset: (i) Dysregulation of host tumor-related genes (top-left) due to the up-regulation of host oncogenes (red) or to the lack of oncosuppressors. Magenta line indicates a generic HBV promoter; (ii) Expression of chimeric virus-host transcripts with transactivating properties (top-right). HBx-human long interspersed nuclear element 1 (hLINE1) fusion transcript, derived from integrated HBV-DNA, can activate the Wnt/β-catenin signaling pathway, leading to epithelial-mesenchymal transition (EMT) and cell migration; (iii) Production of truncated HBV proteins from integrated HBV-DNA (bottom-left). HBV ORF X integration into the host genome can lead to the synthesis of a truncated HBx protein, retaining the anti-apoptotic N-terminal domain and lacking the pro-apoptotic C-terminal domain. Similarly, HBV ORF S integration can lead to the synthesis of truncated HBs proteins that are retained in the membrane of endoplasmic reticulum (ER), triggering ER stress, and in turn activating pro-oncogenic pathways; iv) Induction of chromosomal instability (bottom-right). The hepatocyte with a regular chromosomal set can develop chromosomal aberrations, such as deletions, translocations or dicentric chromosomes, as a consequence of HBV-DNA integration into the genome.
Paper: Hepatitis B virus DNA integration as a novel biomarker of hepatitis B virus-mediated pathogenetic properties and a barrier to the current strategies for hepatitis B virus cure. Romina Salpini, et al. Front Microbiol. 2022;13:972687. PMC9478028, F3
Pathway figure: Hepatitis B virus DNA integration as a novel biomarker of hepatitis B virus-mediated pathogenetic properties and a barrier to the current strategies for hepatitis B virus cure
